Curated chemical-gene interactions, Comparative Toxicogenomics Database
Organism: Homo sapiens

The compound results in increased expression of protein:
- BACE1, NCSTN (PMID 17287498)

The compound results in increased cleavage of protein:
- CASP3 (PMID 18349187)

The compound affects the activity of protein:
- REN (PMID 3281763)

Interactions in context:
- APP protein promotes the reaction [the compound results in increased cleavage of and results in increased activity of CASP3 protein] (PMID 17287498)
- benzyloxycarbonyl-valyl-alanyl-aspartic acid inhibits the reaction [the compound affects the expression of APP protein alternative form] (PMID 17287498)
- the compound affects the metabolism of and affects the expression of and affects the secretion of APP protein alternative form (PMID 17287498)
- [Labetalol co-treated with the compound] results in increased expression of AVP protein (PMID 1897344)
- the compound inhibits the reaction [CALCA protein modified form results in increased abundance of Cyclic AMP] (PMID 15297469)
- Clioquinol inhibits the reaction [the compound results in increased cleavage of and results in increased activity of CASP3 protein] (PMID 17287498)
- the compound results in increased cleavage of and results in increased activity of CASP3 protein (PMID 15915027, 17287498)
- the compound inhibits the reaction [gamma-Aminobutyric Acid results in increased activity of GABBR1 protein] (PMID 10683198)
- the compound promotes the reaction [gamma-Aminobutyric Acid results in increased activity of [GABRA2 protein binds to GABRB1 protein]] (PMID 10683198)
- the compound promotes the reaction [Glycine Agents results in increased activity of GLRA1 protein] (PMID 10683198)
- [Fentanyl co-treated with the compound] results in decreased expression of REN protein (PMID 3284271)
- [Labetalol co-treated with the compound] results in increased expression of REN protein (PMID 1897344)

Effects on cell and tissue processes:
- Congo Red inhibits the reaction [[the compound co-treated with APP protein] results in increased apoptotic process], in Neuroglia, Cell Line, Tumor (PMID 17234824)
- [the compound co-treated with APP protein] results in increased apoptotic process, in Neuroglia, Cell Line, Tumor (PMID 17234824)
- the compound results in increased apoptotic process, in T-Lymphocytes (PMID 15915027)
- the compound results in increased apoptotic process, in Jurkat Cells (PMID 18349187)
- the compound results in increased apoptotic process, in Lymphocytes, Cells, Cultured (PMID 11748407)
- the compound results in increased apoptotic process, in Neuroglia, Cell Line, Tumor (PMID 17287498)
- the compound results in decreased cell-cell adhesion, in Killer Cells, Natural, Cell Line (PMID 27940100)
- the compound results in increased cell population proliferation, in Breast, Cell Line, Tumor (PMID 27940100)
- the compound results in increased cell population proliferation, in Kidney, Cell Line, Tumor (PMID 27940100)
- Dexmedetomidine inhibits the reaction [the compound results in decreased cognition], in Brain (PMID 36027947)
- the compound results in increased MAPK cascade, in Jurkat Cells (PMID 18349187)
- the compound results in decreased natural killer cell mediated cytotoxicity directed against tumor cell target, in Killer Cells, Natural, Cell Line (PMID 27940100)
- Fentanyl inhibits the reaction [the compound results in increased regulation of blood pressure], in Cardiovascular System (PMID 7743570)
- Fentanyl promotes the reaction [the compound results in decreased regulation of blood pressure], in Cardiovascular System (PMID 3284271)
- the compound affects regulation of blood pressure, in Cardiovascular System (PMID 12651645, 1308378)
- [the compound co-treated with Epinephrine] results in increased regulation of blood pressure, in Cardiovascular System (PMID 7511357)
- the compound results in decreased regulation of blood pressure, in Cardiovascular System (PMID 1974748, 3284271, 3605747)
- the compound results in increased regulation of blood pressure, in Cardiovascular System (PMID 7743570)
- [Fentanyl co-treated with the compound] results in decreased regulation of heart rate, in Heart (PMID 3284271)
- Fentanyl inhibits the reaction [the compound results in increased regulation of heart rate], in Heart (PMID 7743570)
- the compound affects regulation of heart rate, in Heart (PMID 1308378)
- [the compound co-treated with Epinephrine] results in increased regulation of heart rate, in Heart (PMID 7511357)
- the compound results in decreased regulation of heart rate, in Cardiovascular System (PMID 7717564)
- the compound results in increased regulation of heart rate, in Heart (PMID 10051936, 11125686, 3605747)
- Lidocaine inhibits the reaction [the compound results in increased regulation of heart rate], in Heart (PMID 10051936)
- the compound results in decreased regulation of mitochondrial membrane potential, in T-Lymphocytes (PMID 15915027)
- the compound affects vasoconstriction, in Forearm, Blood Vessels (PMID 8741470)
- the compound results in decreased vasoconstriction (PMID 8712443)
- the compound results in increased vasoconstriction, in Forearm (PMID 7762854)
- Nitrous Oxide inhibits the reaction [the compound results in increased vasoconstriction], in Forearm (PMID 7762854)
- the compound results in increased vasodilation, in Middle Cerebral Artery (PMID 15675976)
- the compound results in increased vasodilation, in Cerebral Arteries (PMID 7880215)
- Nitrous Oxide promotes the reaction [the compound results in increased vasodilation], in Cerebral Arteries (PMID 7880215)

Compound: Isoflurane (MeSH D007530)
